Reaction: hydrolyzed Hemoglobin = deoxyhemoglobin + H2O
Not balanced or not checked.
Compounds:
- hydrolyzed Hemoglobin (MNXM167947; sabiorkM:29020)
- deoxyhemoglobin (MNXM4007; chebi:5656)
- H2O (WATER; mnx:WATER), H2O, charge 0, SMILES [H]O[H]

The same reaction in each source database:
- SABIO-RK: H2O + Hemoglobin = hydrolyzed Hemoglobin

Names: subtilisin
EC numbers: 3.4.21; 3.4.21.62 (subtilisin)
Source identifiers: SABIO-RK 13587
MetaNetX MNXR132157
